Caption: The canonical β2-adrenergic receptor (AR) signaling pathway is illustrated here. In target tissues, activated sympathetic nerves release the neurotransmitter, norepinephrine (NE) from “boutons en passage”. NE and epinephrine from the circulation are the natural ligands (L) for the β2-AR. β2-ARs couple with stimulatory Gαs subunit to modulate the activity of adenylate cyclase (AC). Receptor activation causes dissociation of Gαs from the Gβγ subunit complex of the Gs protein, which results in AC-mediated production of cAMP from ATP. Next, cAMP activates either protein kinase A-I (PKA-I) or -II. PKA activation leads to the activation of transcription factors such as cAMP response element-binding (CREB) protein to regulate gene transcription.
Paper: Molecular Mechanisms Underlying β-Adrenergic Receptor-Mediated Cross-Talk between Sympathetic Neurons and Immune Cells. Dianne Lorton, et al. Int J Mol Sci. 2015 Mar;16(3):5635-5665. PMC4394497, F1
Pathway figure: Canonical B2-adrenergic receptor (AR) signaling pathway is illustrated here
